MNXR204762: reaction in the MetaNetX namespace

Reaction: FADH2 + 2,4,7,10,13-hexadecapentaenoylcoa + 2 H(+) = FAD + 4,7,10,13-hexadecatetraenoylcoa
Mass and charge balanced.
Compounds:
- FADH2 (MNXM1105762; chebi:58307), C27H33N9O15P2, charge -2, SMILES CC1=CC2=C(C=C1C)N(C[C@H](O)[C@H](O)[C@H](O)COP(=O)([O-])OP(=O)([O-])OC[C@H]1O[C@@H](N3C=NC4=C3N=CN=C4N)[C@H](O)[C@@H]1O)C1=C(N2)C(=O)NC(=O)N1
- 2,4,7,10,13-hexadecapentaenoylcoa (MNXM1560619; vmhM:hexdpencoa), C37H52N7O17P3S, charge -4, SMILES CC/C=C/C/C=C/C/C=C/C/C=C/C=C/C(=O)SCCN=C([O-])CCN=C([O-])[C@@H](O)C(C)(C)COP(=O)(O)OP(=O)(O)OC[C@@H]1O[C@H](N2C=NC3=C(N)N=CN=C32)[C@@H](O)[C@H]1OP(=O)([O-])[O-]
- H(+) (MNXM1; mnx:PROTON), H, charge 1, SMILES [H+]
- FAD (MNXM1364149; chebi:57692), C27H33N9O15P2, charge 0, SMILES CC1=CC2=C(C=C1C)N(C[C@H](O)[C@H](O)[C@H](O)COP(=O)(O)OP(=O)(O)OC[C@H]1O[C@@H](N3C=NC4=C3N=CN=C4N)[C@H](O)[C@@H]1O)C1=NC(=O)NC(=O)C1=N2
- 4,7,10,13-hexadecatetraenoylcoa (MNXM1560285; vmhM:4hexdtetcoa), C37H54N7O17P3S, charge -4, SMILES CC/C=C/C/C=C/C/C=C/C/C=C/CCC(=O)SCCN=C([O-])CCN=C([O-])[C@@H](O)C(C)(C)COP(=O)(O)OP(=O)(O)OC[C@@H]1O[C@H](N2C=NC3=C(N)N=CN=C32)[C@@H](O)[C@H]1OP(=O)([O-])[O-]

The same reaction in each source database:
- VMH FAOXC164C165m: Flavin adenine dinucleotide oxidized + 4,7,10,13-hexadecatetraenoylcoa => Flavin adenine dinucleotide reduced + 2,4,7,10,13-hexadecapentaenoylcoa
